Transport [erm, lp] in Saccharomyces cerevisiae S288C
Subsystem of yeast-GEM, a genome-scale metabolic model of Saccharomyces cerevisiae S288C, version 9.1.1. It holds 78 reactions.

reaction | equation | compartment | EC | gene rule | PMID
r_3681: laurate transport, ER membrane-lipid particle | laurate [endoplasmic reticulum membrane] <-> laurate [lipid particle] | several | - | - | -
r_3682: myristate transport, ER membrane-lipid particle | myristate [endoplasmic reticulum membrane] <-> myristate [lipid particle] | several | - | - | -
r_3683: lignoceric acid transport, ER membrane-lipid particle | lignoceric acid [endoplasmic reticulum membrane] <-> lignoceric acid [lipid particle] | several | - | - | -
r_3684: cerotic acid transport, ER membrane-lipid particle | cerotic acid [endoplasmic reticulum membrane] <-> cerotic acid [lipid particle] | several | - | - | -
r_3685: TAG (1-16:0, 2-16:1, 3-16:0) transport, ER membrane-lipid particle | triglyceride (1-16:0, 2-16:1, 3-16:0) [endoplasmic reticulum membrane] <-> triglyceride (1-16:0, 2-16:1, 3-16:0) [lipid particle] | several | - | - | -
r_3686: TAG (1-16:0, 2-16:1, 3-16:1) transport, ER membrane-lipid particle | triglyceride (1-16:0, 2-16:1, 3-16:1) [endoplasmic reticulum membrane] <-> triglyceride (1-16:0, 2-16:1, 3-16:1) [lipid particle] | several | - | - | -
r_3687: TAG (1-16:0, 2-16:1, 3-18:0) transport, ER membrane-lipid particle | triglyceride (1-16:0, 2-16:1, 3-18:0) [endoplasmic reticulum membrane] <-> triglyceride (1-16:0, 2-16:1, 3-18:0) [lipid particle] | several | - | - | -
r_3688: TAG (1-16:0, 2-16:1, 3-18:1) transport, ER membrane-lipid particle | triglyceride (1-16:0, 2-16:1, 3-18:1) [endoplasmic reticulum membrane] <-> triglyceride (1-16:0, 2-16:1, 3-18:1) [lipid particle] | several | - | - | -
r_3689: TAG (1-16:1, 2-16:1, 3-16:0) transport, ER membrane-lipid particle | triglyceride (1-16:1, 2-16:1, 3-16:0) [endoplasmic reticulum membrane] <-> triglyceride (1-16:1, 2-16:1, 3-16:0) [lipid particle] | several | - | - | -
r_3690: TAG (1-16:1, 2-16:1, 3-16:1) transport, ER membrane-lipid particle | triglyceride (1-16:1, 2-16:1, 3-16:1) [endoplasmic reticulum membrane] <-> triglyceride (1-16:1, 2-16:1, 3-16:1) [lipid particle] | several | - | - | -
r_3691: TAG (1-16:1, 2-16:1, 3-18:0) transport, ER membrane-lipid particle | triglyceride (1-16:1, 2-16:1, 3-18:0) [endoplasmic reticulum membrane] <-> triglyceride (1-16:1, 2-16:1, 3-18:0) [lipid particle] | several | - | - | -
r_3692: TAG (1-16:1, 2-16:1, 3-18:1) transport, ER membrane-lipid particle | triglyceride (1-16:1, 2-16:1, 3-18:1) [endoplasmic reticulum membrane] <-> triglyceride (1-16:1, 2-16:1, 3-18:1) [lipid particle] | several | - | - | -
r_3693: TAG (1-18:0, 2-16:1, 3-16:0) transport, ER membrane-lipid particle | triglyceride (1-18:0, 2-16:1, 3-16:0) [endoplasmic reticulum membrane] <-> triglyceride (1-18:0, 2-16:1, 3-16:0) [lipid particle] | several | - | - | -
r_3694: TAG (1-18:0, 2-16:1, 3-16:1) transport, ER membrane-lipid particle | triglyceride (1-18:0, 2-16:1, 3-16:1) [endoplasmic reticulum membrane] <-> triglyceride (1-18:0, 2-16:1, 3-16:1) [lipid particle] | several | - | - | -
r_3695: TAG (1-18:0, 2-16:1, 3-18:0) transport, ER membrane-lipid particle | triglyceride (1-18:0, 2-16:1, 3-18:0) [endoplasmic reticulum membrane] <-> triglyceride (1-18:0, 2-16:1, 3-18:0) [lipid particle] | several | - | - | -
r_3696: TAG (1-18:0, 2-16:1, 3-18:1) transport, ER membrane-lipid particle | triglyceride (1-18:0, 2-16:1, 3-18:1) [endoplasmic reticulum membrane] <-> triglyceride (1-18:0, 2-16:1, 3-18:1) [lipid particle] | several | - | - | -
r_3697: TAG (1-18:1, 2-16:1, 3-16:0) transport, ER membrane-lipid particle | triglyceride (1-18:1, 2-16:1, 3-16:0) [endoplasmic reticulum membrane] <-> triglyceride (1-18:1, 2-16:1, 3-16:0) [lipid particle] | several | - | - | -
r_3698: TAG (1-18:1, 2-16:1, 3-16:1) transport, ER membrane-lipid particle | triglyceride (1-18:1, 2-16:1, 3-16:1) [endoplasmic reticulum membrane] <-> triglyceride (1-18:1, 2-16:1, 3-16:1) [lipid particle] | several | - | - | -
r_3699: TAG (1-18:1, 2-16:1, 3-18:0) transport, ER membrane-lipid particle | triglyceride (1-18:1, 2-16:1, 3-18:0) [endoplasmic reticulum membrane] <-> triglyceride (1-18:1, 2-16:1, 3-18:0) [lipid particle] | several | - | - | -
r_3700: TAG (1-18:1, 2-16:1, 3-18:1) transport, ER membrane-lipid particle | triglyceride (1-18:1, 2-16:1, 3-18:1) [endoplasmic reticulum membrane] <-> triglyceride (1-18:1, 2-16:1, 3-18:1) [lipid particle] | several | - | - | -
r_3701: TAG (1-16:0, 2-18:1, 3-16:0) transport, ER membrane-lipid particle | triglyceride (1-16:0, 2-18:1, 3-16:0) [endoplasmic reticulum membrane] <-> triglyceride (1-16:0, 2-18:1, 3-16:0) [lipid particle] | several | - | - | -
r_3702: TAG (1-16:0, 2-18:1, 3-16:1) transport, ER membrane-lipid particle | triglyceride (1-16:0, 2-18:1, 3-16:1) [endoplasmic reticulum membrane] <-> triglyceride (1-16:0, 2-18:1, 3-16:1) [lipid particle] | several | - | - | -
r_3703: TAG (1-16:0, 2-18:1, 3-18:0) transport, ER membrane-lipid particle | triglyceride (1-16:0, 2-18:1, 3-18:0) [endoplasmic reticulum membrane] <-> triglyceride (1-16:0, 2-18:1, 3-18:0) [lipid particle] | several | - | - | -
r_3704: TAG (1-16:0, 2-18:1, 3-18:1) transport, ER membrane-lipid particle | triglyceride (1-16:0, 2-18:1, 3-18:1) [endoplasmic reticulum membrane] <-> triglyceride (1-16:0, 2-18:1, 3-18:1) [lipid particle] | several | - | - | -
r_3705: TAG (1-16:1, 2-18:1, 3-16:0) transport, ER membrane-lipid particle | triglyceride (1-16:1, 2-18:1, 3-16:0) [endoplasmic reticulum membrane] <-> triglyceride (1-16:1, 2-18:1, 3-16:0) [lipid particle] | several | - | - | -
r_3706: TAG (1-16:1, 2-18:1, 3-16:1) transport, ER membrane-lipid particle | triglyceride (1-16:1, 2-18:1, 3-16:1) [endoplasmic reticulum membrane] <-> triglyceride (1-16:1, 2-18:1, 3-16:1) [lipid particle] | several | - | - | -
r_3707: TAG (1-16:1, 2-18:1, 3-18:0) transport, ER membrane-lipid particle | triglyceride (1-16:1, 2-18:1, 3-18:0) [endoplasmic reticulum membrane] <-> triglyceride (1-16:1, 2-18:1, 3-18:0) [lipid particle] | several | - | - | -
r_3708: TAG (1-16:1, 2-18:1, 3-18:1) transport, ER membrane-lipid particle | triglyceride (1-16:1, 2-18:1, 3-18:1) [endoplasmic reticulum membrane] <-> triglyceride (1-16:1, 2-18:1, 3-18:1) [lipid particle] | several | - | - | -
r_3709: TAG (1-18:0, 2-18:1, 3-16:0) transport, ER membrane-lipid particle | triglyceride (1-18:0, 2-18:1, 3-16:0) [endoplasmic reticulum membrane] <-> triglyceride (1-18:0, 2-18:1, 3-16:0) [lipid particle] | several | - | - | -
r_3710: TAG (1-18:0, 2-18:1, 3-16:1) transport, ER membrane-lipid particle | triglyceride (1-18:0, 2-18:1, 3-16:1) [endoplasmic reticulum membrane] <-> triglyceride (1-18:0, 2-18:1, 3-16:1) [lipid particle] | several | - | - | -
r_3711: TAG (1-18:0, 2-18:1, 3-18:0) transport, ER membrane-lipid particle | triglyceride (1-18:0, 2-18:1, 3-18:0) [endoplasmic reticulum membrane] <-> triglyceride (1-18:0, 2-18:1, 3-18:0) [lipid particle] | several | - | - | -
r_3712: TAG (1-18:0, 2-18:1, 3-18:1) transport, ER membrane-lipid particle | triglyceride (1-18:0, 2-18:1, 3-18:1) [endoplasmic reticulum membrane] <-> triglyceride (1-18:0, 2-18:1, 3-18:1) [lipid particle] | several | - | - | -
r_3713: TAG (1-18:1, 2-18:1, 3-16:0) transport, ER membrane-lipid particle | triglyceride (1-18:1, 2-18:1, 3-16:0) [endoplasmic reticulum membrane] <-> triglyceride (1-18:1, 2-18:1, 3-16:0) [lipid particle] | several | - | - | -
r_3714: TAG (1-18:1, 2-18:1, 3-16:1) transport, ER membrane-lipid particle | triglyceride (1-18:1, 2-18:1, 3-16:1) [endoplasmic reticulum membrane] <-> triglyceride (1-18:1, 2-18:1, 3-16:1) [lipid particle] | several | - | - | -
r_3715: TAG (1-18:1, 2-18:1, 3-18:0) transport, ER membrane-lipid particle | triglyceride (1-18:1, 2-18:1, 3-18:0) [endoplasmic reticulum membrane] <-> triglyceride (1-18:1, 2-18:1, 3-18:0) [lipid particle] | several | - | - | -
r_3716: TAG (1-18:1, 2-18:1, 3-18:1) transport, ER membrane-lipid particle | triglyceride (1-18:1, 2-18:1, 3-18:1) [endoplasmic reticulum membrane] <-> triglyceride (1-18:1, 2-18:1, 3-18:1) [lipid particle] | several | - | - | -
r_3717: episterol transport, ER membrane-lipid particle | episterol [endoplasmic reticulum membrane] <-> episterol [lipid particle] | several | - | - | -
r_3718: fecosterol transport, ER membrane-lipid particle | fecosterol [endoplasmic reticulum membrane] <-> fecosterol [lipid particle] | several | - | - | -
r_3719: lanosterol transport, ER membrane-lipid particle | lanosterol [endoplasmic reticulum membrane] <-> lanosterol [lipid particle] | several | - | - | -
r_3720: zymosterol transport, ER membrane-lipid particle | zymosterol [endoplasmic reticulum membrane] <-> zymosterol [lipid particle] | several | - | - | -
r_3721: ergosteryl palmitoleate transport, ER membrane-lipid particle | ergosteryl palmitoleate [endoplasmic reticulum membrane] <-> ergosteryl palmitoleate [lipid particle] | several | - | - | -
r_3722: ergosteryl oleate transport, ER membrane-lipid particle | ergosteryl oleate [endoplasmic reticulum membrane] <-> ergosteryl oleate [lipid particle] | several | - | - | -
r_3723: episteryl palmitoleate transport, ER membrane-lipid particle | episteryl palmitoleate [endoplasmic reticulum membrane] <-> episteryl palmitoleate [lipid particle] | several | - | - | -
r_3724: episteryl oleate transport, ER membrane-lipid particle | episteryl oleate [endoplasmic reticulum membrane] <-> episteryl oleate [lipid particle] | several | - | - | -
r_3725: fecosteryl palmitoleate transport, ER membrane-lipid particle | fecosteryl palmitoleate [endoplasmic reticulum membrane] <-> fecosteryl palmitoleate [lipid particle] | several | - | - | -
r_3726: fecosteryl oleate transport, ER membrane-lipid particle | fecosteryl oleate [endoplasmic reticulum membrane] <-> fecosteryl oleate [lipid particle] | several | - | - | -
r_3727: lanosteryl palmitoleate transport, ER membrane-lipid particle | lanosteryl palmitoleate [endoplasmic reticulum membrane] <-> lanosteryl palmitoleate [lipid particle] | several | - | - | -
r_3728: lanosteryl oleate transport, ER membrane-lipid particle | lanosteryl oleate [endoplasmic reticulum membrane] <-> lanosteryl oleate [lipid particle] | several | - | - | -
r_3729: zymosteryl palmitoleate transport, ER membrane-lipid particle | zymosteryl palmitoleate [endoplasmic reticulum membrane] <-> zymosteryl palmitoleate [lipid particle] | several | - | - | -
r_3730: zymosteryl oleate transport, ER membrane-lipid particle | zymosteryl oleate [endoplasmic reticulum membrane] <-> zymosteryl oleate [lipid particle] | several | - | - | -
r_3731: phosphatidylcholine (1-16:0, 2-16:1) transport, ER membrane-lipid particle | phosphatidylcholine (1-16:0, 2-16:1) [endoplasmic reticulum membrane] <-> phosphatidylcholine (1-16:0, 2-16:1) [lipid particle] | several | - | - | -
r_3732: phosphatidylcholine (1-16:1, 2-16:1) transport, ER membrane-lipid particle | phosphatidylcholine (1-16:1, 2-16:1) [endoplasmic reticulum membrane] <-> phosphatidylcholine (1-16:1, 2-16:1) [lipid particle] | several | - | - | -
r_3733: phosphatidylcholine (1-18:0, 2-16:1) transport, ER membrane-lipid particle | phosphatidylcholine (1-18:0, 2-16:1) [endoplasmic reticulum membrane] <-> phosphatidylcholine (1-18:0, 2-16:1) [lipid particle] | several | - | - | -
r_3734: phosphatidylcholine (1-18:1, 2-16:1) transport, ER membrane-lipid particle | phosphatidylcholine (1-18:1, 2-16:1) [endoplasmic reticulum membrane] <-> phosphatidylcholine (1-18:1, 2-16:1) [lipid particle] | several | - | - | -
r_3735: phosphatidylcholine (1-16:0, 2-18:1) transport, ER membrane-lipid particle | phosphatidylcholine (1-16:0, 2-18:1) [endoplasmic reticulum membrane] <-> phosphatidylcholine (1-16:0, 2-18:1) [lipid particle] | several | - | - | -
r_3736: phosphatidylcholine (1-16:1, 2-18:1) transport, ER membrane-lipid particle | phosphatidylcholine (1-16:1, 2-18:1) [endoplasmic reticulum membrane] <-> phosphatidylcholine (1-16:1, 2-18:1) [lipid particle] | several | - | - | -
r_3737: phosphatidylcholine (1-18:0, 2-18:1) transport, ER membrane-lipid particle | phosphatidylcholine (1-18:0, 2-18:1) [endoplasmic reticulum membrane] <-> phosphatidylcholine (1-18:0, 2-18:1) [lipid particle] | several | - | - | -
r_3738: phosphatidylcholine (1-18:1, 2-18:1) transport, ER membrane-lipid particle | phosphatidylcholine (1-18:1, 2-18:1) [endoplasmic reticulum membrane] <-> phosphatidylcholine (1-18:1, 2-18:1) [lipid particle] | several | - | - | -
r_3739: phosphatidylethanolamine (1-16:0, 2-16:1) transport, ER membrane-lipid particle | phosphatidylethanolamine (1-16:0, 2-16:1) [endoplasmic reticulum membrane] <-> phosphatidylethanolamine (1-16:0, 2-16:1) [lipid particle] | several | - | - | -
r_3740: phosphatidylethanolamine (1-16:1, 2-16:1) transport, ER membrane-lipid particle | phosphatidylethanolamine (1-16:1, 2-16:1) [endoplasmic reticulum membrane] <-> phosphatidylethanolamine (1-16:1, 2-16:1) [lipid particle] | several | - | - | -
r_3741: phosphatidylethanolamine (1-18:0, 2-16:1) transport, ER membrane-lipid particle | phosphatidylethanolamine (1-18:0, 2-16:1) [endoplasmic reticulum membrane] <-> phosphatidylethanolamine (1-18:0, 2-16:1) [lipid particle] | several | - | - | -
r_3742: phosphatidylethanolamine (1-18:1, 2-16:1) transport, ER membrane-lipid particle | phosphatidylethanolamine (1-18:1, 2-16:1) [endoplasmic reticulum membrane] <-> phosphatidylethanolamine (1-18:1, 2-16:1) [lipid particle] | several | - | - | -
r_3743: phosphatidylethanolamine (1-16:0, 2-18:1) transport, ER membrane-lipid particle | phosphatidylethanolamine (1-16:0, 2-18:1) [endoplasmic reticulum membrane] <-> phosphatidylethanolamine (1-16:0, 2-18:1) [lipid particle] | several | - | - | -
r_3744: phosphatidylethanolamine (1-16:1, 2-18:1) transport, ER membrane-lipid particle | phosphatidylethanolamine (1-16:1, 2-18:1) [endoplasmic reticulum membrane] <-> phosphatidylethanolamine (1-16:1, 2-18:1) [lipid particle] | several | - | - | -
r_3745: phosphatidylethanolamine (1-18:0, 2-18:1) transport, ER membrane-lipid particle | phosphatidylethanolamine (1-18:0, 2-18:1) [endoplasmic reticulum membrane] <-> phosphatidylethanolamine (1-18:0, 2-18:1) [lipid particle] | several | - | - | -
r_3746: phosphatidylethanolamine (1-18:1, 2-18:1) transport, ER membrane-lipid particle | phosphatidylethanolamine (1-18:1, 2-18:1) [endoplasmic reticulum membrane] <-> phosphatidylethanolamine (1-18:1, 2-18:1) [lipid particle] | several | - | - | -
r_3747: 1-acylglycerophosphocholine (16:0) transport, ER membrane-lipid particle | 1-acylglycerophosphocholine (16:0) [endoplasmic reticulum membrane] <-> 1-acylglycerophosphocholine (16:0) [lipid particle] | several | - | - | -
r_3748: 1-acylglycerophosphocholine (16:1) transport, ER membrane-lipid particle | 1-acylglycerophosphocholine (16:1) [endoplasmic reticulum membrane] <-> 1-acylglycerophosphocholine (16:1) [lipid particle] | several | - | - | -
r_3749: 1-acylglycerophosphocholine (18:0) transport, ER membrane-lipid particle | 1-acylglycerophosphocholine (18:0) [endoplasmic reticulum membrane] <-> 1-acylglycerophosphocholine (18:0) [lipid particle] | several | - | - | -
r_3750: 1-acylglycerophosphocholine (18:1) transport, ER membrane-lipid particle | 1-acylglycerophosphocholine (18:1) [endoplasmic reticulum membrane] <-> 1-acylglycerophosphocholine (18:1) [lipid particle] | several | - | - | -
r_3751: 1-acylglycerophosphoethanolamine (16:0) transport, ER membrane-lipid particle | 1-acylglycerophosphoethanolamine (16:0) [endoplasmic reticulum membrane] <-> 1-acylglycerophosphoethanolamine (16:0) [lipid particle] | several | - | - | -
r_3752: 1-acylglycerophosphoethanolamine (16:1) transport, ER membrane-lipid particle | 1-acylglycerophosphoethanolamine (16:1) [endoplasmic reticulum membrane] <-> 1-acylglycerophosphoethanolamine (16:1) [lipid particle] | several | - | - | -
r_3753: 1-acylglycerophosphoethanolamine (18:0) transport, ER membrane-lipid particle | 1-acylglycerophosphoethanolamine (18:0) [endoplasmic reticulum membrane] <-> 1-acylglycerophosphoethanolamine (18:0) [lipid particle] | several | - | - | -
r_3754: 1-acylglycerophosphoethanolamine (18:1) transport, ER membrane-lipid particle | 1-acylglycerophosphoethanolamine (18:1) [endoplasmic reticulum membrane] <-> 1-acylglycerophosphoethanolamine (18:1) [lipid particle] | several | - | - | -
r_3755: phosphatidate (1-16:0, 2-18:1) transport, lipid particle-ER membrane | phosphatidate (1-16:0, 2-18:1) [lipid particle] <-> phosphatidate (1-16:0, 2-18:1) [endoplasmic reticulum membrane] | several | - | - | -
r_3756: phosphatidate (1-16:1, 2-18:1) transport, lipid particle-ER membrane | phosphatidate (1-16:1, 2-18:1) [lipid particle] <-> phosphatidate (1-16:1, 2-18:1) [endoplasmic reticulum membrane] | several | - | - | -
r_3757: phosphatidate (1-18:0, 2-18:1) transport, lipid particle-ER membrane | phosphatidate (1-18:0, 2-18:1) [lipid particle] <-> phosphatidate (1-18:0, 2-18:1) [endoplasmic reticulum membrane] | several | - | - | -
r_3758: phosphatidate (1-18:1, 2-18:1) transport, lipid particle-ER membrane | phosphatidate (1-18:1, 2-18:1) [lipid particle] <-> phosphatidate (1-18:1, 2-18:1) [endoplasmic reticulum membrane] | several | - | - | -